Sulfur metabolism in Pseudomonas aeruginosa UCBPP-PA14
Subsystem of Pseudomonas aeruginosa UCBPP-PA14 (BioModels MODEL2106110001), a genome-scale metabolic model of Pseudomonas aeruginosa UCBPP-PA14. It holds 6 reactions and 7 genes.

reaction | equation | compartment | EC | gene rule | PMID
Sulfite reductase  NADPH2 | 3 H2O + 3 NADP + H2S <-> 3 NADPH + 4 H+ + Sulfite | cytosol | 1.8.1.2, 1.8.2.2 | cysI or PA14_26485 or cysI | -
APSR | APS + trdrd <-> AMP + Sulfite + trdox | cytosol | 1.8.4.10 | cysH | -
thiosulfate sulfurtransferase | HCN + H2S2O3 <-> Sulfite + Thiocyanate | cytosol | 2.8.1.1 | rhdA | -
Sulfate adenyltransferase | H2O + ATP + GTP + Sulfate <-> Phosphate + PPi + GDP + APS + H+ | cytosol | 2.7.7.4 | cysD and cysN | -
Adenylyl-sulfate kinase | ATP + APS <-> ADP + 3-phosphoadenylylsulfate | cytosol | 2.7.1.25 | cysN | -
3',5'-bisphosphate nucleotidase | H2O + Adenosine 3-5-bisphosphate -> Phosphate + AMP + H+ | cytosol | 3.1.3.7 | cysQ | -

Genes: cysI, PA14_26485, cysD, cysN, cysH, rhdA, cysQ